Data on one enzyme class from the literature (BRENDA) (part 3 of 3)
Reaction: UDP-alpha-D-galactose + O-beta-D-xylosyl-[protein] = UDP + 4-beta-D-galactosyl-O-beta-D-xylosyl-[protein]

Gu, J.; Fan, J.; Xu, Y.; Xie, Y.; Gong, T.; Kong, Y. Regulatory function of beta1,4-galactosyltransferase I expression on Lewis-Y glycan and embryo implantation (2015), Gene, 562, 220-225.
Organisms: Homo sapiens
Substrates and products: the enzyme catalyzes the transfer of galactose from uridine diphosphogalactose to terminal N-acetylglucosamine, forming the Galbeta1-4GlcNAc structure
Function: physiological function (beta1,4-Galactosyltransferase I is a key enzyme in glycobiology mediating several biological mechanisms. The enzyme possibly regulate mutual uterus-embryo adhesion and embryo implantation by regulating cell surface Lewis-Y glycan expression)
Localisation: Golgi apparatus
Source tissue: embryo; RL95-2 cell (human uterine epithelial cells); uterine endometrium
Cloning: quantitative enzyme expression analysis by RT-PCR

Tsutsui, Y.; Ramakrishnan, B.; Qasba, P.K. Crystal structures of beta-1,4-galactosyltransferase 7 enzyme reveal conformational changes and substrate binding (2013), J. Biol. Chem., 288, 31963-31970.
Organisms: Drosophila melanogaster, Homo sapiens
Reaction and mechanism: UDP-alpha-D-galactose + [protein]-3-O-(beta-D-xylosyl)-L-serine = UDP + [protein]-3-O-(beta-D-galactosyl-(1->4)-beta-D-xylosyl)-L-serine (catalytic mechanism, oveview) [Homo sapiens, Drosophila melanogaster]
Natural substrates and products: UDP-alpha-D-galactose + O-beta-D-xylosyl-[protein] -> UDP + 4-beta-D-galactosyl-O-beta-D-xylosyl-[protein] [Homo sapiens, Drosophila melanogaster]
Substrates and products: donor and acceptor substrate binding, structure analysis, overview [Drosophila melanogaster]; donor and acceptor substrate binding, strutcure analysis, overview [Homo sapiens]; UDP-alpha-D-galactose + xylobiose -> UDP + ? [Drosophila melanogaster]
Metals and ions: Mn2+ (required) [Drosophila melanogaster]; Mn2+ (dependent on) [Drosophila melanogaster]; Mn2+ (dependent on, the manganese binding site is located at the N-terminal hinge region of the long loop, the conformational changes influence the manganese ion coordination, involving the Asp163-X-Asp165 and the His257-X-His259 motifs) [Homo sapiens]
Function: the enzyme undergoes conformational changes upon substrate binding, human enzyme in its open and closed conformations, overview [Homo sapiens]; physiological function (the enzyme is involved in proteoglycan synthesis) [Homo sapiens, Drosophila melanogaster]
Variants: D211N (site-directed mutagenesis, inactive mutant) [Homo sapiens]; D211N (mutant with negligible catalytic activity) [Drosophila melanogaster]; D211N (site-directed mutagenesis, the catalytic base Asp211 is mutated to Asn residue, inactive mutant, substrate-bound crystal structure analysis) [Drosophila melanogaster]; D318N (mutant with negligible catalytic activity) [Drosophila melanogaster]; construction of truncated mutant beta4GalT7DELTA81 [Homo sapiens]
Crystal structure: hanging drop vapor diffusion method, using 100 mM imidazole (pH 6.5) and 750 mM sodium acetate or 100 mM HEPES buffer (pH 8.0), 100mM serinol, 1.0 M NaCl, 5% (w/v) PEG6000, and 10% 2,4-methanepentadiol [Drosophila melanogaster]; purified recombinant detagged enzyme in complex xylobiose, hanging drop vapor diffusion method, mixing of protein solution containing 10 mg/ml protein, 10 mM MnCl2, 10 mM UDP, and 10 mM xylobiose, with a reservoir solution containing 100mM HEPES, pH 8.0, 100mM serinol, 1.0 M NaCl, 5% PEG 6000, and 10% 2-methyl-2,4-pentanediol, crystals of enzyme mutants D318N and D211N protein in complex with UDP-Gal, by hanging drop vapor diffusion method, using a protein solution containing 10 mg/ml protein, 10 mM MnCl2, and 10 mM UDP-Gal, with the precipitating solution containing 100 mM HEPES, pH 8.0, 1.0 M NaCl, 5% PEG 6000, and 10% 2-methyl-2,4-pentanediol, X-ray diffraction structure determination and analysis [Drosophila melanogaster]; purified recombinant detagged wild-type and truncated enzymes, hanging drop vapor diffusion method, mixing of 15 mg/ml protein solution with reservoir solution containing 100 mM imidazole, pH 6.5, 5 mM MnCl2, and 750 mM sodium acetate, 18°C, X-ray diffraction structure determination and analysis, molecular replacement using the Drosophila melanogaster beta4GalT7 crystal structure, PDB ID 3LW6, as a search model. For crystal complexes, tetragonal crystals are soaked in the same pH 6.5 reservoir solution containing 15% 2-methyl-2,4-pentanediol at 18 °C for 20 h followed by a brief soak in 100 mM Tris, pH 8.0, 750 mM sodium acetate, 15% 2-methyl-2,4-pentanediol, 5 mM MnCl2, and 5 mM UDP-Gal at room temperature. The monoclinic crystals are obtained within 3 days using 100 mM Tris, pH 8.5, and 8% PEG 8000 as a reservoir solution by mixing it with 20 mg/ml beta4GalT7DELTA81 in 10 mM MES (pH 6.5), 150 mM NaCl, 5 mM MnCl2, and 5 mM UDP-galactose at 18 °C [Homo sapiens]
Cloning: gene B4GALT7, recombinant expression of N-terminally His6-tagged enzyme [Homo sapiens, Drosophila melanogaster]
Purification: recombinant N-terminally His6-tagged enzyme by affinity chromatography, and cleavage of the tag by TEV protease [Homo sapiens, Drosophila melanogaster]

Saliba, M.; Ramalanjaona, N.; Gulberti, S.; Bertin-Jung, I.; Thomas, A.; Dahbi, S.; Lopin-Bon, C.; Jacquinet, J.C.; Breton, C.; Ouzzine, M.; Fournel-Gigleux, S. Probing the acceptor active site organization of the human recombinant beta1,4-galactosyltransferase 7 and design of xyloside-based inhibitors (2015), J. Biol. Chem., 290, 7658-7670.
Organisms: Homo sapiens
Substrates and products: UDP-alpha-D-galactose + 4-methylumbelliferyl alpha-D-xylopyranoside -> UDP + 4-methylumbelliferyl 4-O-beta-D-galactopyranosyl-beta-D-xylopyranoside; UDP-alpha-D-galactose + 4-methylumbelliferyl-beta-D-xylopyranoside -> UDP + ? (the strategic position of Tyr194 forming stacking interactions with the aglycone, and the hydrogen bond between the His195 nitrogen backbone and the carbonyl group of the coumarinyl molecule to develop a tight binder of the enzyme. This leads to the synthesis of 4-deoxy-4-fluoroxylose linked to 4-methylumbelliferone that inhibits enzyme activity in vitro with a Ki 10 times lower than the Km value and efficiently impairs glycosaminoglycan synthesis in a cell assay. Molecular modeling of the enzyme's active site in the presence of UDP-alpha-D-galactose and 4-methylumbelliferyl-beta-D-xylopyranoside using the crystal structure of Drosophila melanogaster enzyme dbeta4GalT7, PDB code 4M4K, overview)
Metals and ions: Mn2+ (required)
Inhibitors (-): 4-methylumbelliferyl 4-deoxy-beta-D-fluoroxylose; 4-methylumbelliferyl 4-deoxy-beta-D-xylopyranoside; 4-methylumbelliferyl 4-deoxy-beta-D-xyloside; 4-methylumbelliferyl 4-fluoro-beta-D-xylopyranoside (50% inhibition at 2 mM. The strategic position of Tyr194 forming stacking interactions with the aglycone, and the hydrogen bond between the His195 nitrogen backbone and the carbonyl group of the coumarinyl molecule to develop a tight binder of the enzyme. This leads to the synthesis of 4-deoxy-4-fluoroxylose linked to 4-methylumbelliferone that inhibits enzyme activity in vitro with a Ki 10 times lower than the Km value and efficiently impairs glycosaminoglycan synthesis in a cell assay); not inhibited by naphthyl 4-deoxy-beta-D-xylopyranoside; structure-guided design of enzyme inhibitors, xyloside inhibitors design and in vitro and in cellulo competition assays, overview; naphthyl 4-deoxy-beta-D-xylopyranoside (slight inhibition)
Ki: 0.03 mM for 4-methylumbelliferyl 4-deoxy-beta-D-fluoroxylose (at pH 7.0 and 37°C); 0.03 mM for 4-methylumbelliferyl 4-fluoro-beta-D-xylopyranoside (pH 7.0, 37°C, recombinant wild-type enzyme); 0.53 mM for 4-methylumbelliferyl 4-deoxy-beta-D-xyloside (at pH 7.0 and 37°C); 0.53 mM for 4-methylumbelliferyl 4-deoxy-beta-D-xylopyranoside (pH 7.0, 37°C, recombinant wild-type enzyme)
IC50: 0.06 mM for 4-methylumbelliferyl 4-deoxy-beta-D-fluoroxylose (at pH 7.0 and 37°C); 0.06 mM for 4-methylumbelliferyl 4-fluoro-beta-D-xylopyranoside (pH 7.0, 37°C, recombinant wild-type enzyme); 1.28 mM for 4-methylumbelliferyl 4-deoxy-beta-D-xyloside (at pH 7.0 and 37°C); 1.28 mM for 4-methylumbelliferyl 4-deoxy-beta-D-xylopyranoside (pH 7.0, 37°C, recombinant wild-type enzyme)
KM: Michaelis-Menten kinetics; 0.22 mM for UDP-alpha-D-galactose (pH 7.0, 37°C, recombinant wild-type enzyme); 0.22 mM for UDP-alpha-D-galactose (wild type enzyme, at pH 7.0 and 37°C); 0.27 mM for UDP-alpha-D-galactose (mutant enzyme R270A, at pH 7.0 and 37°C); 0.27 mM for UDP-alpha-D-galactose (pH 7.0, 37°C, recombinant mutant R270A); 0.29 mM for UDP-alpha-D-galactose (mutant enzyme R226K, at pH 7.0 and 37°C); 0.29 mM for UDP-alpha-D-galactose (pH 7.0, 37°C, recombinant mutant R226K); 0.32 mM for UDP-alpha-D-galactose (mutant enzyme H195R, at pH 7.0 and 37°C); 0.32 mM for UDP-alpha-D-galactose (mutant enzyme Y199F, at pH 7.0 and 37°C); 0.32 mM for UDP-alpha-D-galactose (pH 7.0, 37°C, recombinant mutant H195R); 0.32 mM for UDP-alpha-D-galactose (pH 7.0, 37°C, recombinant mutant Y199F); 0.33 mM for UDP-alpha-D-galactose (mutant enzyme H195Q, at pH 7.0 and 37°C); 0.33 mM for UDP-alpha-D-galactose (pH 7.0, 37°C, recombinant mutant H195Q); 0.34 mM for UDP-alpha-D-galactose (mutant enzyme R226A, at pH 7.0 and 37°C); 0.34 mM for UDP-alpha-D-galactose (mutant enzyme Y196F, at pH 7.0 and 37°C); 0.34 mM for UDP-alpha-D-galactose (pH 7.0, 37°C, recombinant mutant R226A); 0.34 mM for UDP-alpha-D-galactose (pH 7.0, 37°C, recombinant mutant Y196F); 0.35 mM for 4-methylumbelliferyl-beta-D-xylopyranoside (pH 7.0, 37°C, recombinant wild-type enzyme); 0.35 mM for 4-methylumbelliferyl alpha-D-xylopyranoside (wild type enzyme, at pH 7.0 and 37°C); 0.35 mM for 4-methylumbelliferyl alpha-D-xylopyranoside (mutant enzyme H195R, at pH 7.0 and 37°C); 0.35 mM for 4-methylumbelliferyl-beta-D-xylopyranoside (pH 7.0, 37°C, recombinant mutant H195R); 0.37 mM for UDP-alpha-D-galactose (mutant enzyme R270K, at pH 7.0 and 37°C); 0.37 mM for UDP-alpha-D-galactose (pH 7.0, 37°C, recombinant mutant R270K); 0.4 mM for UDP-alpha-D-galactose (mutant enzyme H195A, at pH 7.0 and 37°C); 0.4 mM for UDP-alpha-D-galactose (pH 7.0, 37°C, recombinant mutant H195A); 0.44 mM for 4-methylumbelliferyl alpha-D-xylopyranoside (mutant enzyme R226A, at pH 7.0 and 37°C); 0.44 mM for 4-methylumbelliferyl-beta-D-xylopyranoside (pH 7.0, 37°C, recombinant mutant R226A); 0.46 mM for 4-methylumbelliferyl alpha-D-xylopyranoside (mutant enzyme R226K, at pH 7.0 and 37°C); 0.46 mM for 4-methylumbelliferyl-beta-D-xylopyranoside (pH 7.0, 37°C, recombinant mutant R226K); 0.54 mM for 4-methylumbelliferyl alpha-D-xylopyranoside (mutant enzyme R270K, at pH 7.0 and 37°C); 0.54 mM for 4-methylumbelliferyl-beta-D-xylopyranoside (pH 7.0, 37°C, recombinant mutant R270K); 0.55 mM for 4-methylumbelliferyl alpha-D-xylopyranoside (mutant enzyme H195Q, at pH 7.0 and 37°C); 0.55 mM for 4-methylumbelliferyl-beta-D-xylopyranoside (pH 7.0, 37°C, recombinant mutant H195Q); 0.59 mM for 4-methylumbelliferyl alpha-D-xylopyranoside (mutant enzyme Y199F, at pH 7.0 and 37°C); 0.59 mM for 4-methylumbelliferyl-beta-D-xylopyranoside (pH 7.0, 37°C, recombinant mutant Y199F); 0.6 mM for 4-methylumbelliferyl alpha-D-xylopyranoside (mutant enzyme R270A, at pH 7.0 and 37°C); 0.6 mM for 4-methylumbelliferyl-beta-D-xylopyranoside (pH 7.0, 37°C, recombinant mutant R270A); 0.64 mM for 4-methylumbelliferyl alpha-D-xylopyranoside (mutant enzyme H195A, at pH 7.0 and 37°C); 0.64 mM for 4-methylumbelliferyl-beta-D-xylopyranoside (pH 7.0, 37°C, recombinant mutant H195A); 1.06 mM for 4-methylumbelliferyl alpha-D-xylopyranoside (mutant enzyme Y196F, at pH 7.0 and 37°C); 1.06 mM for 4-methylumbelliferyl-beta-D-xylopyranoside (pH 7.0, 37°C, recombinant mutant Y196F)
kcat: 0.5 s-1 for UDP-alpha-D-galactose (mutant enzyme Y196F, at pH 7.0 and 37°C); 0.5 s-1 for UDP-alpha-D-galactose (pH 7.0, 37°C, recombinant mutant Y196F); 0.5 s-1 for 4-methylumbelliferyl-beta-D-xylopyranoside (pH 7.0, 37°C, recombinant mutant Y196F); 0.77 s-1 for UDP-alpha-D-galactose (mutant enzyme R270A, at pH 7.0 and 37°C); 0.77 s-1 for UDP-alpha-D-galactose (pH 7.0, 37°C, recombinant mutant R270A); 0.77 s-1 for 4-methylumbelliferyl-beta-D-xylopyranoside (pH 7.0, 37°C, recombinant mutant R270A); 0.81 s-1 for UDP-alpha-D-galactose (mutant enzyme R270K, at pH 7.0 and 37°C); 0.81 s-1 for UDP-alpha-D-galactose (pH 7.0, 37°C, recombinant mutant R270K); 0.81 s-1 for 4-methylumbelliferyl-beta-D-xylopyranoside (pH 7.0, 37°C, recombinant mutant R270K); 0.89 s-1 for UDP-alpha-D-galactose (mutant enzyme R226A, at pH 7.0 and 37°C); 0.89 s-1 for UDP-alpha-D-galactose (pH 7.0, 37°C, recombinant mutant R226A); 0.89 s-1 for 4-methylumbelliferyl-beta-D-xylopyranoside (pH 7.0, 37°C, recombinant mutant R226A); 1.21 s-1 for UDP-alpha-D-galactose (mutant enzyme Y199F, at pH 7.0 and 37°C); 1.21 s-1 for UDP-alpha-D-galactose (pH 7.0, 37°C, recombinant mutant Y199F); 1.21 s-1 for 4-methylumbelliferyl-beta-D-xylopyranoside (pH 7.0, 37°C, recombinant mutant Y199F); 1.35 s-1 for UDP-alpha-D-galactose (mutant enzyme R226K, at pH 7.0 and 37°C); 1.35 s-1 for UDP-alpha-D-galactose (pH 7.0, 37°C, recombinant mutant R226K); 1.35 s-1 for 4-methylumbelliferyl-beta-D-xylopyranoside (pH 7.0, 37°C, recombinant mutant R226K); 1.49 s-1 for UDP-alpha-D-galactose (mutant enzyme H195R, at pH 7.0 and 37°C); 1.49 s-1 for UDP-alpha-D-galactose (pH 7.0, 37°C, recombinant mutant H195R); 1.49 s-1 for 4-methylumbelliferyl-beta-D-xylopyranoside (pH 7.0, 37°C, recombinant mutant H195R); 1.5 s-1 for UDP-alpha-D-galactose (pH 7.0, 37°C, recombinant wild-type enzyme); 1.5 s-1 for 4-methylumbelliferyl-beta-D-xylopyranoside (pH 7.0, 37°C, recombinant wild-type enzyme); 1.51 s-1 for UDP-alpha-D-galactose (wild type enzyme, at pH 7.0 and 37°C); 1.62 s-1 for UDP-alpha-D-galactose (mutant enzyme H195Q, at pH 7.0 and 37°C); 1.62 s-1 for UDP-alpha-D-galactose (pH 7.0, 37°C, recombinant mutant H195Q); 1.62 s-1 for 4-methylumbelliferyl-beta-D-xylopyranoside (pH 7.0, 37°C, recombinant mutant H195Q); 1.93 s-1 for UDP-alpha-D-galactose (mutant enzyme H195A, at pH 7.0 and 37°C); 1.93 s-1 for UDP-alpha-D-galactose (pH 7.0, 37°C, recombinant mutant H195A); 1.93 s-1 for 4-methylumbelliferyl-beta-D-xylopyranoside (pH 7.0, 37°C, recombinant mutant H195A)
kcat/KM: 0.47 mM-1 s-1 for 4-methylumbelliferyl alpha-D-xylopyranoside (mutant enzyme Y196F, at pH 7.0 and 37°C); 0.47 mM-1 s-1 for 4-methylumbelliferyl-beta-D-xylopyranoside (pH 7.0, 37°C, recombinant mutant Y196F); 1.2 mM-1 s-1 for 4-methylumbelliferyl alpha-D-xylopyranoside (mutant enzyme R270A, at pH 7.0 and 37°C); 1.2 mM-1 s-1 for 4-methylumbelliferyl-beta-D-xylopyranoside (pH 7.0, 37°C, recombinant mutant R270A); 1.42 mM-1 s-1 for 4-methylumbelliferyl alpha-D-xylopyranoside (mutant enzyme R270K, at pH 7.0 and 37°C); 1.42 mM-1 s-1 for 4-methylumbelliferyl-beta-D-xylopyranoside (pH 7.0, 37°C, recombinant mutant R270K); 1.47 mM-1 s-1 for UDP-alpha-D-galactose (mutant enzyme Y196F, at pH 7.0 and 37°C); 1.47 mM-1 s-1 for UDP-alpha-D-galactose (pH 7.0, 37°C, recombinant mutant Y196F); 1.87 mM-1 s-1 for 4-methylumbelliferyl alpha-D-xylopyranoside (mutant enzyme R226A, at pH 7.0 and 37°C); 1.87 mM-1 s-1 for 4-methylumbelliferyl-beta-D-xylopyranoside (pH 7.0, 37°C, recombinant mutant R226A); 1.88 mM-1 s-1 for 4-methylumbelliferyl alpha-D-xylopyranoside (mutant enzyme Y199F, at pH 7.0 and 37°C); 1.88 mM-1 s-1 for 4-methylumbelliferyl-beta-D-xylopyranoside (pH 7.0, 37°C, recombinant mutant Y199F); 2.32 mM-1 s-1 for UDP-alpha-D-galactose (mutant enzyme R270K, at pH 7.0 and 37°C); 2.32 mM-1 s-1 for UDP-alpha-D-galactose (pH 7.0, 37°C, recombinant mutant R270K); 2.85 mM-1 s-1 for UDP-alpha-D-galactose (mutant enzyme R226A, at pH 7.0 and 37°C); 2.85 mM-1 s-1 for UDP-alpha-D-galactose (pH 7.0, 37°C, recombinant mutant R226A); 2.92 mM-1 s-1 for 4-methylumbelliferyl alpha-D-xylopyranoside (mutant enzyme R226K, at pH 7.0 and 37°C); 2.92 mM-1 s-1 for 4-methylumbelliferyl-beta-D-xylopyranoside (pH 7.0, 37°C, recombinant mutant R226K); 2.95 mM-1 s-1 for 4-methylumbelliferyl alpha-D-xylopyranoside (mutant enzyme H195Q, at pH 7.0 and 37°C); 2.95 mM-1 s-1 for 4-methylumbelliferyl-beta-D-xylopyranoside (pH 7.0, 37°C, recombinant mutant H195Q); 3 mM-1 s-1 for 4-methylumbelliferyl alpha-D-xylopyranoside (mutant enzyme H195A, at pH 7.0 and 37°C); 3 mM-1 s-1 for 4-methylumbelliferyl-beta-D-xylopyranoside (pH 7.0, 37°C, recombinant mutant H195A); 3.07 mM-1 s-1 for UDP-alpha-D-galactose (mutant enzyme R270A, at pH 7.0 and 37°C); 3.07 mM-1 s-1 for UDP-alpha-D-galactose (pH 7.0, 37°C, recombinant mutant R270A); 4.03 mM-1 s-1 for 4-methylumbelliferyl alpha-D-xylopyranoside (mutant enzyme H195R, at pH 7.0 and 37°C); 4.03 mM-1 s-1 for 4-methylumbelliferyl-beta-D-xylopyranoside (pH 7.0, 37°C, recombinant mutant H195R); 4.05 mM-1 s-1 for UDP-alpha-D-galactose (mutant enzyme Y199F, at pH 7.0 and 37°C); 4.05 mM-1 s-1 for UDP-alpha-D-galactose (pH 7.0, 37°C, recombinant mutant Y199F); 4.17 mM-1 s-1 for 4-methylumbelliferyl alpha-D-xylopyranoside (wild type enzyme, at pH 7.0 and 37°C); 4.17 mM-1 s-1 for 4-methylumbelliferyl-beta-D-xylopyranoside (pH 7.0, 37°C, recombinant wild-type enzyme); 4.7 mM-1 s-1 for UDP-alpha-D-galactose (mutant enzyme R226K, at pH 7.0 and 37°C); 4.7 mM-1 s-1 for UDP-alpha-D-galactose (pH 7.0, 37°C, recombinant mutant R226K); 4.85 mM-1 s-1 for UDP-alpha-D-galactose (mutant enzyme H195A, at pH 7.0 and 37°C); 4.85 mM-1 s-1 for UDP-alpha-D-galactose (mutant enzyme H195R, at pH 7.0 and 37°C); 4.85 mM-1 s-1 for UDP-alpha-D-galactose (pH 7.0, 37°C, recombinant mutant H195A); 4.92 mM-1 s-1 for UDP-alpha-D-galactose (pH 7.0, 37°C, recombinant mutant H195Q); 4.92 mM-1 s-1 for UDP-alpha-D-galactose (pH 7.0, 37°C, recombinant mutant H195R); 7.08 mM-1 s-1 for UDP-alpha-D-galactose (wild type enzyme, at pH 7.0 and 37°C); 7.08 mM-1 s-1 for UDP-alpha-D-galactose (pH 7.0, 37°C, recombinant wild-type enzyme)
Function: mapping of the organization of the acceptor binding pockex in complex with 4-methylumbelliferone-xylopyranoside as prototype substrate by combining molecular modeling, in vitro mutagenesis, and kinetic measurements, and in cellulo analysis of glycosaminoglycan anabolism and decorin glycosylation. The organization is governed, on one side, by three tyrosine residues, Tyr194, Tyr196, and Tyr199, which create a hydrophobic environment and provide stacking interactions with both xylopyranoside and aglycone rings. On the opposite side, a hydrogen-bond network is established between the charged amino acids Asp228, Asp229, and Arg226, and the hydroxyl groups of xylose; physiological function (human xylosylprotein beta1,4-galactosyltransferase catalyzes the transfer of the first Gal residue of the tetrasaccharide linkage from the activated sugar UDP-galactose onto Xyl residues attached to the proteoglycan core protein. Because all glycosaminoglycans share the same stem core tetrasaccharide, the enzyme is a central enzyme in glycosaminoglycan biosynthesis)
Variants: D211N (inactive); H195A (site-directed mutagenesis, the mutant shows reduced activity compared to the wild-type enzyme); H195A (the mutant shows reduced activity compared to the wild type enzyme); H195Q (site-directed mutagenesis, the mutant shows reduced activity compared to the wild-type enzyme); H195Q (the mutant shows reduced activity compared to the wild type enzyme); H195R (site-directed mutagenesis, the mutant shows reduced activity compared to the wild-type enzyme); H195R (the mutant shows reduced activity compared to the wild type enzyme); construction of a soluble enzyme mutant by truncation of the first 60 N-terminal amino acids; R226A (site-directed mutagenesis, the mutant shows reduced activity compared to the wild-type enzyme); R226A (the mutant shows reduced activity compared to the wild type enzyme); R226K (site-directed mutagenesis, the mutant shows reduced activity compared to the wild-type enzyme); R226K (the mutant shows reduced activity compared to the wild type enzyme); R270A (site-directed mutagenesis, the mutant shows reduced activity compared to the wild-type enzyme); R270A (the mutant shows reduced activity compared to the wild type enzyme); R270K (site-directed mutagenesis, the mutant shows reduced activity compared to the wild-type enzyme); R270K (the mutant shows reduced activity compared to the wild type enzyme); Y194A (inactive); Y194A (site-directed mutagenesis, inactive mutant); Y194F (inactive); Y194F (site-directed mutagenesis, inactive mutant); Y196A (inactive); Y196A (site-directed mutagenesis, inactive mutant); Y196F (site-directed mutagenesis, the mutant shows reduced activity compared to the wild-type enzyme); Y196F (the mutant shows reduced activity compared to the wild type enzyme); Y199A (inactive); Y199A (site-directed mutagenesis, inactive mutant); Y199F (site-directed mutagenesis, the mutant shows reduced activity compared to the wild-type enzyme); Y199F (the mutant shows reduced activity compared to the wild type enzyme)
Subunits: x * 39000, SDS-PAGE; x * 39000, glycosylated recombinant enzyme, SDS-PAGE
Molecular weight: 39000 Da (x * 39000, SDS-PAGE); 39000 Da (x * 39000, glycosylated recombinant enzyme, SDS-PAGE)
pH optimum: 7 (assay at)
Temperature optimum: 37 °C (assay at)
Cloning: expressed in Escherichia coli BL21(DE3) cells; gene B4GALT7, recombinant expression of GST-tagged wild-type and mutant enzymes in CHOpgsB-618 cells, recombinant expression of the soluble GST-tagged mutant enzyme in Escherichia coli strain BL21(DE3)
Purification: glutathione Sepharose column chromatography; recombinant soluble GST-tagged mutant enzyme from Escherichia coli strain BL21(DE3)
Application: drug development (the enzyme is a target for the development of enzyme inhibitors as regulators of glycosaminoglycan synthesis in therapeutics)

Siegbahn, A.; Thorsheim, K.; Stahle, J.; Manner, S.; Hamark, C.; Persson, A.; Tykesson, E.; Mani, K.; Westergren-Thorsson, G.; Widmalm, G.; Ellervik, U. Exploration of the active site of beta4GalT7: modifications of the aglycon of aromatic xylosides (2015), Org. Biomol. Chem., 13, 3351-3362.
Organisms: Homo sapiens
Natural substrates and products: some beta-D-xylosides, such as 2-naphthyl beta-D-xylopyranoside, can induce glycosaminoglycan synthesis by serving as acceptor substrates for beta4GalT7 and by that also compete with the glycosaminoglycan synthesis on core proteins; UDP-alpha-D-galactose + 2-naphthyl beta-D-xylopyranoside -> UDP + 4-beta-D-galactosyl-2-naphthyl-beta-D-xylopyranoside; UDP-alpha-D-galactose + O-beta-D-xylosyl-[protein] -> UDP + 4-beta-D-galactosyl-O-beta-D-xylosyl-[protein]
Substrates and products: structure-activity relationships for beta4GalT7 and xylosides with modifications of the aromatic aglycon, using enzymatic assays, cell studies, and molecular docking simulations, show that the aglycons reside on the outside of the active site of the enzyme and that quite bulky aglycons are accepted. Increased galactosylation with increased linker length is observed, substrate specificity with glycosides, detailed overview. The galactosylation is influenced by the identity and position of substituents in the aromatic framework, and generally, only xylosides with beta-glycosidic linkages function as good substrates for the enzyme. The galactosylation ability of a xyloside is increased by replacing the anomeric oxygen with sulfur, but decreased by replacing it with carbon. Enzyme reaction kinetics of galactosylation are dependent on subtle differences in orientation of the xylose moiety
KM: Michaelis-Menten kinetics, molecular docking simulations of the Michaelis complex
Function: molecular docking of substrate-bound enzyme using structures PDB ID 4LW6 and PDB ID 4M4K; physiological function (the galactosyltransferase beta4GalT7 is involved in the biosynthesis of glycosaminoglycan chains, initiated by xylosylation of the core protein followed by galactosylation by the enzyme)
Source tissue: HCC-70 cell

Song, H.B.; He, M.; Cai, Z.P.; Huang, K.; Flitsch, S.L.; Liu, L.; Voglmeir, J. UDP-glucose 4-epimerase and ?-1,4-galactosyltransferase from the oyster Magallana gigas as valuable biocatalysts for the production of galactosylated products (2018), Int. J. Mol. Sci., 19, 1600 .
Organisms: Crassostrea gigas
Natural substrates and products: UDP-alpha-D-galactose + O-beta-D-xylosyl-[protein] -> UDP + 4-beta-D-galactosyl-O-beta-D-xylosyl-[protein]
Substrates and products: enzymatic galactosylation reaction using epimerase UDP-glucose 4-epimerase MgUGE (EC 5.1.3.2) and beta-1,4-galactosyltransferase MgGalT7 with 4-nitrophenol xylose and UDP-glucose as substrates, mass spectrometric analyses of the acceptor substrate and the galactosylated reaction product, coupled assay method, evaluation, overview; UDP-galactose + 4-nitrophenyl-alpha-D-xyloside -> UDP + ?
Subunits: x * 37800, recombinant His6-tagged enzyme, SDS-PAGE
pH optimum: 8 (assay at)
Temperature optimum: 37 °C (assay at)
Cloning: gene CGI_10013446, transcriptome screening and DNA and amino acid sequence determination and analysis, recombinant expression of His6-tagged enzyme in Escherichia coli strain BL21(DE3)
Purification: recombinant His-tagged enzyme from Escherichia coli strain BL21(DE3) by nickel affinity chromatography

Thorsheim, K.; Willen, D.; Tykesson, E.; Stahle, J.; Praly, J.P.; Vidal, S.; Johnson, M.T.; Widmalm, G.; Manner, S.; Ellervik, U. Naphthyl thio- and carba-xylopyranosides for exploration of the active site of beta-1,4-galactosyltransferase 7 (beta4GalT7) (2017), Chemistry, 23, 18057-18065 .
Organisms: Homo sapiens
Natural substrates and products: UDP-alpha-D-galactose + O-beta-D-xylosyl-[protein] -> UDP + 4-beta-D-galactosyl-O-beta-D-xylosyl-[protein]
Substrates and products: synthesis of xyloside analogues with substitution of the endocyclic oxygen atom by sulfur or carbon and investigation of them as substrates for beta-1,4-galactosyltransferase 7 (beta4GalT7), overview. The analogues with an endocyclic sulfur atom prove to be excellent substrates for b4GalT7, and are galactosylated approx. fifteen times more efficiently than the corresponding xyloside. The 5a-carba-beta-xylopyranoside in the D-configuration proves to be a good substrate for beta4GalT7, whereas the enantiomer in the L-configuration shows no activity. X-ray crystallography, NMR spectroscopy, and molecular modeling provide a rationale for the pronounced activity of the sulfur analogues. Favorable Pi-Pi interactions between the 2-naphthyl moiety and a tyrosine side chain of the enzyme are observed for the thio analogues (1S,2R,3S,4S)-4-(2-naphthyloxy)cyclohexan-1,2,3-triol, 4-ethyl-6-([(1R,2R,3S,4R)-2,3,4-trihydroxycyclohexyl]oxy)-2H-1-benzopyran-2-one, and 4-ethyl-6-([(1S,2S,3R,4S)-2,3,4-trihydroxycyclohexyl]oxy)-2H-1-benzopyran-2-one. The carbaxyloside of iliparcil are synthesized as well as its L-xylo-enantiomers 4-ethyl-6-([(1R,2R,3S,4R)-2,3,4-trihydroxycyclohexyl]oxy)-2H-1-benzopyran-2-one and 4-ethyl-6-([(1S,2S,3R,4S)-2,3,4-trihydroxycyclohexyl]oxy)-2H-1-benzopyran-2-one. The L-xylo-derivative 4-ethyl-6-([(1S,2S,3R,4S)-2,3,4-trihydroxycyclohexyl]oxy)-2H-1-benzopyran-2-one shows a much higher antithrombotic activity compared to the D-xylo-enantiomer 4-ethyl-6-([(1R,2R,3S,4R)-2,3,4-trihydroxycyclohexyl]oxy)-2H-1-benzopyran-2-one and only the compound with L-xylo conformation functions as substrate for beta4GalT7 when assayed with enzyme extracts from chicken embryo. This is in stark contrast to other investigations where L-enantiomers of xylosides rarely act as substrates for beta4GalT7. Quantum mechanical calculations and docking simulations, overview; UDP-alpha-D-galactose + (1R,2S,3R,4R)-4-(2-naphthyloxy)cyclohexan-1,2,3-triol -> UDP + ?; UDP-alpha-D-galactose + (1S,2R,3S,4S)-4-(2-naphthyloxy)cyclohexan-1,2,3-triol -> UDP + ?; UDP-alpha-D-galactose + 2-naphthyl 1,5-dithio-beta-D-xylopyranoside -> UDP + naphthalen-2-yl 4-O-beta-D-galactopyranosyl-1,5-dithio-beta-D-xylopyranoside; UDP-alpha-D-galactose + 2-naphthyl 5-thio-beta-D-xylopyranoside -> UDP + naphthalen-2-yl 4-O-beta-D-galactopyranosyl-5-thio-beta-D-xylopyranoside; UDP-alpha-D-galactose + 4-ethyl-2-oxo-2H-1-benzopyran-7-yl beta-D-carbaxylopyranoside -> UDP + 4-ethyl-2-oxo-2H-1-benzopyran-7-yl 4-O-beta-D-galactopyranosyl-beta-D-carbaxylopyranoside (a 5a-carba-beta-xylopyranoside); UDP-alpha-D-galactose + 4-ethyl-2-oxo-2H-1-benzopyran-7-yl beta-L-carbaxylopyranoside -> UDP + 4-ethyl-2-oxo-2H-1-benzopyran-7-yl 4-O-beta-D-galactopyranosyl-beta-L-carbaxylopyranoside (a 5a-carba-beta-xylopyranoside); UDP-alpha-D-galactose + beciparcil -> UDP + 4-[(4-O-beta-D-galactopyranosyl-5-thio-beta-D-xylopyranosyl)thio]benzonitrile (a 5-thio-beta-D-xylopyranoside); UDP-alpha-D-galactose + iliparcil -> UDP + 4-ethyl-2-oxo-2H-1-benzopyran-7-yl 4-O-beta-D-galactopyranosyl-5-thio-beta-D-xylopyranoside (a 5-thio-beta-D-xylopyranoside); UDP-alpha-D-galactose + naphthalen-2-yl 1-thio-beta-D-xylopyranoside -> UDP + naphthalen-2-yl 4-O-beta-D-galactopyranosyl-1-thio-beta-D-xylopyranoside; UDP-alpha-D-galactose + naphthalen-2-yl beta-D-xylopyranoside -> UDP + naphthalen-2-yl 4-O-beta-D-galactopyranosyl-beta-D-xylopyranoside; UDP-alpha-D-galactose + naroparcil -> UDP + 4-[4-[(4-O-beta-D-galactopyranosyl-5-thio-beta-D-xylopyranosyl)thio]benzoyl]benzonitrile (a 5-thio-beta-D-xylopyranoside); UDP-alpha-D-galactose + odiparcil -> UDP + 4-methyl-2-oxo-2H-1-benzopyran-7-yl 4-O-beta-D-galactopyranosyl-5-thio-beta-D-xylopyranoside (a 5-thio-beta-D-xylopyranoside)
KM: Michaelis-Menten kinetics; 0.025 mM for 2-naphthyl 1,5-dithio-beta-D-xylopyranoside (pH 6.2, 37°C, recombinant enzyme); 0.034 mM for 2-naphthyl 5-thio-beta-D-xylopyranoside (pH 6.2, 37°C, recombinant enzyme); 0.36 mM for naphthalen-2-yl 1-thio-beta-D-xylopyranoside (pH 6.2, 37°C, recombinant enzyme); 0.39 mM for (1R,2S,3R,4R)-4-(2-naphthyloxy)cyclohexan-1,2,3-triol (pH 6.2, 37°C, recombinant enzyme); 0.78 mM for naphthalen-2-yl beta-D-xylopyranoside (pH 6.2, 37°C, recombinant enzyme)
kcat: 1.6 s-1 for 2-naphthyl 1,5-dithio-beta-D-xylopyranoside (pH 6.2, 37°C, recombinant enzyme); 2 s-1 for 2-naphthyl 5-thio-beta-D-xylopyranoside (pH 6.2, 37°C, recombinant enzyme); 2.7 s-1 for (1R,2S,3R,4R)-4-(2-naphthyloxy)cyclohexan-1,2,3-triol (pH 6.2, 37°C, recombinant enzyme); 2.7 s-1 for naphthalen-2-yl 1-thio-beta-D-xylopyranoside (pH 6.2, 37°C, recombinant enzyme); 3.1 s-1 for naphthalen-2-yl beta-D-xylopyranoside (pH 6.2, 37°C, recombinant enzyme)
kcat/KM: 3.97 mM-1 s-1 for naphthalen-2-yl beta-D-xylopyranoside (pH 6.2, 37°C, recombinant enzyme); 6.92 mM-1 s-1 for (1R,2S,3R,4R)-4-(2-naphthyloxy)cyclohexan-1,2,3-triol (pH 6.2, 37°C, recombinant enzyme); 7.5 mM-1 s-1 for naphthalen-2-yl 1-thio-beta-D-xylopyranoside (pH 6.2, 37°C, recombinant enzyme); 58.8 mM-1 s-1 for 2-naphthyl 5-thio-beta-D-xylopyranoside (pH 6.2, 37°C, recombinant enzyme); 64 mM-1 s-1 for 2-naphthyl 1,5-dithio-beta-D-xylopyranoside (pH 6.2, 37°C, recombinant enzyme)
Function: metabolism (beta-1,4-galactosyltransferase 7 (beta4GalT7) is a key enzyme in the biosynthesis of glycosaminoglycan chains); molecular docking complex of the beta4GalT7 mutant D211N from Drosophila melanogaster with substrates naphthalen-2-yl beta-D-xylopyranoside, naphthalen-2-yl 1-thio-beta-D-xylopyranoside, 2-naphthyl 5-thio-beta-D-xylopyranoside, and 2-naphthyl 1,5-dithio-beta-D-xylopyranoside
pH optimum: 6.2 (assay at)
Temperature optimum: 37 °C (assay at)
Cloning: gene B4GALT7, recombinant expression of His6-GST-tagged enzyme
Purification: recombinant His6-GST-tagged enzyme by nickel affinity chromatography

Enzyme: EC 2.4.1.133: xylosylprotein 4-beta-galactosyltransferase.
Gu 2015, Protein: B4GALT1 (P15291)
Gu 2015, Names used: beta1,4-galactosyltransferase I; beta1,4-GalT-I
Tsutsui 2013, Protein: beta4GalT7 (Q9VBZ9) (beta4GalT7 (Q9VBZ9): gene B4GALT7) [Drosophila melanogaster]; B4GALT7 (Q9UBV7) (gene B4GALT7) [Homo sapiens]
Tsutsui 2013, Names used: beta-1,4-galactosyltransferase 7 [Homo sapiens, Drosophila melanogaster]; beta1,4-galactosyltransferase 7 [Drosophila melanogaster]; beta4GalT7 [Homo sapiens, Drosophila melanogaster]
Saliba 2015, Protein: B4GALT7 (Q9UBV7) (B4GALT7 (Q9UBV7): gene B4GALT7)
Saliba 2015, Names used: beta1,4-galactosyltransferase 7; beta4GalT7; hbeta4GalT7; xylosylprotein beta1,4-galactosyltransferase
Siegbahn 2015, Protein: B4GALT7 (Q9UBV7) (gene B4GALT7)
Siegbahn 2015, Names used: beta4GalT7
Song 2018, Protein: K1QT40
Song 2018, Names used: beta-1,4-galactosyltransferase; beta-1,4-galactosyltransferase 7 (UniProt); MgGalT7; pNP-xylose-beta-1,4-galactosyltransferase
Thorsheim 2017, Protein: B4GALT7 (Q9UBV7)
Thorsheim 2017, Names used: beta-1,4-galactosyltransferase 7; beta4GalT7